PTGS1 (Homo sapiens): relations recorded in Recon X
The pairs below are inferred automatically from reactions and complexes. Any citations are for those, not for the pair itself.

PTGS1 catalyses a step that follows the step catalysed by ACSL1 [PMID 1907252, 9784915, 10479480, 11034610, 14511332, 15292367]; ACSL3 [PMID 1907252, 9784915, 10479480, 11034610, 14511332, 15292367]; ACSL4 [PMID 1907252, 9784915, 10479480, 11034610, 14511332, 15292367]; ACSL5 [PMID 9784915, 10479480, 11034610]; PLPP3 [PMID 11641243, 12244105]; SLC27A2 [PMID 9784915, 10479480, 11034610]; SLC27A5 [PMID 1907252, 10479480, 12856180, 14511332, 15522816].
PTGS1 catalyses a step that precedes the step catalysed by HPGDS [PMID 1907252, 9065498, 9353279, 11672424, 14511332]; PTGDS [PMID 1380156, 1907252, 4514999, 7947975, 8093029, 9065498 and 4 more]; PTGES [PMID 1907252, 10922363, 11847219, 14511332]; PTGIS [PMID 1380156, 1907252, 2120373, 2491846, 4514999, 7947975 and 4 more].
PTGS1 controls consumption of 2-arachidonoylglycerol [PMID 12244105]; arachidonate [PMID 1907252, 4521806, 4776443, 14511332].
PTGS1 controls production of prostaglandin H2(1-) [PMID 1907252, 14511332].